Calcium Mediated Cold Acclimation in Plants: Underlying Signaling and Molecular Mechanisms
Calcium Mediated Cold Acclimation in Plants: Underlying Signaling and Molecular Mechanisms. Zahra Iqbal, et al. Front Plant Sci. 2022;13:855559. PMC9094111, F1

Cold stress signaling in a plant cell. The plasma membrane is considered as one of the primary target for cold sensing and eventual transmission of Ca2+ signals into the plant cell nuclei. Cyclic nucleotide-gated channels (CNGCs), glutamate receptor-like channels (GLRs), and the MID1-complementing activity (MCA) channels are the main plasma membrane Ca2+ channels that allow the entry of Ca2+ ions into the cytoplasm. Once the Ca2+ ion enters the plant cell, they are sensed by Calmodulins (CaMs) and Calmodulin-like proteins (CMLs), Calcineurin B-like proteins (CBLs), and Ca2+-dependent protein kinases (CDPKs). Upon cold exposure, plasma membrane associated cold sensor chilling-tolerance divergence 1 (COLD1) interacts with G protein a subunit (RGA). Ca2+/CaM regulated receptor-like kinase (CRLK) positively regulate cold triggered gene expression by inducing the MEKK1–MKK2–MPK4 pathway. CRLK suppress cold-induced activation of MPK3/6 and is necessary for inducer of CBF expression (ICE) accumulation. ICE proteins are stabilized by either phosphorylation (P) or sumolyation (S). Calmodulin binding transcription activators (CAMTAs) activate C-repeat binding factor (CBF) expression through the CM2 (CCGCGT) promoter motif. CBF proteins eventually activate the expression of various cold-responsive (COR) genes which confers cold tolerance in plants.

Candidate Homo sapiens genes, from OCR of the figure and alias matching: CBL, MYC, MKKS
